Plekhb1 (MGI:MGI:1351469)
Organism: Mus musculus
Type: Gene Ontology causal activity model

Annotated activities:
- Plekhb1 has protein binding; input Myo1c [PMID 15976448]
- Plekhb1 has protein binding; input Myo7a [PMID 15976448]
Other statements:
- Plekhb1 (located in Golgi membrane) [PMID 10200314]